MNXR97122: DAGK hs 18 0 20 4

Reaction: Diacylglycerol (homo sapiens, C18:0, C20:4) cytosol (MNXM146144) + ATP (MNXM3) = Phosphatidic acid (homo sapiens, C18:0, C20:4) cytosol (MNXM147272) + ADP (MNXM40333)
Not balanced or not checked.
Compounds:
- Diacylglycerol (homo sapiens, C18:0, C20:4) cytosol (MNXM146144; biggM:dag_hs_18_0_20_4)
- ATP (MNXM3; chebi:30616), C10H12N5O13P3, charge -4, SMILES NC1=NC=NC2=C1N=CN2[C@@H]1O[C@H](COP(=O)([O-])OP(=O)([O-])OP(=O)([O-])[O-])[C@@H](O)[C@H]1O
- Phosphatidic acid (homo sapiens, C18:0, C20:4) cytosol (MNXM147272; biggM:pa_hs_18_0_20_4)
- ADP (MNXM40333; chebi:456216), C10H12N5O10P2, charge -3, SMILES NC1=NC=NC2=C1N=CN2[C@@H]1O[C@H](COP(=O)([O-])OP(=O)([O-])[O-])[C@@H](O)[C@H]1O

The same reaction in each source database:
- BiGG DAGK_hs_18_0_20_4 (DAGK hs 18 0 20 4): ATP C10H12N5O13P3 + Diacylglycerol (homo sapiens, C18:0, C20:4) cytosol = ADP C10H12N5O10P2 + H+ + Phosphatidic acid (homo sapiens,  C18:0, C20:4) cytosol
